Reaction: 5'-deoxyadenosine + Ribonuc-tri-P-reductases-active + L-methionine = S-adenosyl-L-methionine + Ribonuc-tri-P-reductases-inactive
Not balanced or not checked.
Compounds:
- 5'-deoxyadenosine (MNXM1103313; chebi:17319), C10H13N5O3, charge 0, SMILES C[C@H]1O[C@@H](N2C=NC3=C2N=CN=C3N)[C@H](O)[C@@H]1O
- Ribonuc-tri-P-reductases-active (MNXM726267; seedM:cpd28105), C2H3NO*2, charge 1, SMILES [*][NH2+][CH]C([*])=O
- L-methionine (MNXM738804; chebi:57844), C5H11NO2S, charge 0, SMILES CSCC[C@H]([NH3+])C(=O)[O-]
- S-adenosyl-L-methionine (MNXM1363767; chebi:59789), C15H23N6O5S, charge 1, SMILES C[S+](CC[C@H]([NH3+])C(=O)[O-])C[C@H]1O[C@@H](N2C=NC3=C2N=CN=C3N)[C@H](O)[C@@H]1O
- Ribonuc-tri-P-reductases-inactive (MNXM729441; seedM:cpd28106), C2H4NO*2, charge 1, SMILES [*][NH2+]CC([*])=O

The same reaction in each source database:
- ModelSEED: S-Adenosyl-L-methionine + Ribonuc-tri-P-reductases-inactive = L-Methionine + 5'-Deoxyadenosine + Ribonuc-tri-P-reductases-active

Names: RNTRACTIV-RXN.c
EC numbers: 1.97.1.-
Source identifiers: ModelSEED rxn20792
MetaNetX MNXR175729
